Drug: Perflenapent (USAN/INN)
KEGG drug D05436
Also called: Dodecafluoropentane; Perfluoropentane

[Properties]
- Formula: C5F12
- Exact mass: 287.9808
- Mol weight: 288.03

[Efficacy]
- Diagnostic aid

[Classification]
- Anatomical Therapeutic Chemical (ATC) classification > V VARIOUS > V08 CONTRAST MEDIA > V08D ULTRASOUND CONTRAST MEDIA > V08DA Ultrasound contrast media > V08DA03 Perflenapent

[Comment]
- Component of EchoGen (TN)
- ATC code: V08DA03

[Cross-references]
- CAS: 678-26-2
- PubChem: 47207106
- LigandBox: D05436
- NIKKAJI: J95.348B
